Text mining of the figure suggests these Homo sapiens genes: RAD51, DNA2, WRN, POLD3, MUS81, PCNA
Text mining of the figure suggests these Mus musculus genes: rs, Rad51, Dna2, Wrn, Pold3, Mus81, Pcna

Caption: RAD51-mediated RF reversal (A) and an overview of replication fork restart mechanisms (B). (A) At stalled replication forks, ssDNA tracks are protected and coated with RPA. The DNA recombinase RAD51 replaces RPA and binds to DNA, contributing to the remodeling of the stalled fork into a reversed fork (4-way) structure. Besides RAD51, there are other replication fork remodelers, mentioned in the main text, but for simplicity only RAD51 is represented in this figure. (B) PARP1-mediated suppression of RECQ1 helicase is an important regulator of a premature restart of reversed forks (upper panel). Because of the least amount of processing involved, RECQ1-mediated pathway represents the first-choice restart mechanism of reversed forks. DNA2/WRN-driven restart involves regulated processing of the regressed arms and uses HDR to resolve the replication intermediate (middle panel). Reversed forks that could not be restarted in S phase are processed by MUS81 endonuclease later in mitosis and DSB break is formed in the process. The collapsed fork is then rescued by POLD3-driven D-loop formation and synthesis re-initiation (lower panel). PCNA, proliferating cell nuclear antigen; RPA, replication protein A.
Paper: Replication Fork Remodeling and Therapy Escape in DNA Damage Response-Deficient Cancers. Martin Liptay, et al. Front Oncol. 2020;10:670. PMC7214843, F2
Pathway figure: RAD51-mediated RF reversal (A) and an overview of replication fork restart mechanisms (B)
